AKT1S1: innate immunity interactions
Curated in InnateDB. Organism: Homo sapiens.

- AKT1S1 interacts with Akt1 (physical association). coimmunoprecipitation, brain, PMID 14973226
- AKT1S1 interacts with MTOR (physical association). anti bait coimmunoprecipitation, epithelial cell, cervical cancer cell line, PMID 18030348; coimmunoprecipitation, epithelial cell, cervical cancer cell line, PMID 18030348; coimmunoprecipitation, kidney cell line, PMID 17277771; anti tag coimmunoprecipitation, kidney cell line, PMID 17277771; pull down, kidney cell line, PMID 17517883; anti tag coimmunoprecipitation, kidney cell line, PMID 17517883; coimmunoprecipitation, kidney cell line, PMID 17604271; coimmunoprecipitation, epithelial cell, melanoma cell line, PMID 18570873; coimmunoprecipitation, kidney tumor cell line, PMID 19114562; affinity chromatography technology, PMID 17386266; affinity chromatography technology, PMID 19446321; affinity chromatography technology, PMID 18030348; affinity chromatography technology, PMID 18570873; affinity chromatography technology, PMID 19114562
- AKT1S1 interacts with RPTOR (physical association). anti bait coimmunoprecipitation, epithelial cell, cervical cancer cell line, PMID 18030348; coimmunoprecipitation, epithelial cell, cervical cancer cell line, PMID 18030348; anti tag coimmunoprecipitation, kidney cell line, PMID 17517883; pull down, kidney cell line, PMID 17517883; far western blotting, kidney cell line, PMID 17604271; anti tag coimmunoprecipitation, kidney cell line, PMID 17604271; coimmunoprecipitation, kidney cell line, PMID 17604271; coimmunoprecipitation, kidney cell line, PMID 18215133; affinity chromatography technology, PMID 17386266; affinity chromatography technology, PMID 20169205; affinity chromatography technology, PMID 19446321; affinity chromatography technology, PMID 18030348; affinity chromatography technology, PMID 18570873
- AKT1S1 interacts with Sgk1 (physical association; Sgk1 as enzyme, AKT1S1 as enzyme target). anti tag coimmunoprecipitation, epithelial cell, melanoma cell line, PMID 18570873
- AKT1S1 physically interacts with MMP24-AS1 (physical interaction). two hybrid pooling approach, PMID 16169070
- AKT1S1 physically interacts with TCEA2 (physical interaction). two hybrid pooling approach, PMID 16169070; two hybrid, PMID 16169070
- Complex of 3 interactors (phosphorylation reaction). in-gel kinase assay, kidney cell line, PMID 18030348
- Complex of 3 interactors (phosphorylation reaction). in-gel kinase assay, kidney cell line, PMID 18030348; protein kinase assay, kidney cell line, PMID 17517883; in-gel kinase assay, kidney cell line, PMID 17604271
- Complex of 3 interactors (physical association). coimmunoprecipitation, kidney cell line, PMID 17386266
- Complex of 4 interactors (physical association). coimmunoprecipitation, kidney cell line, PMID 17277771
- LYL1 interacts with AKT1S1 (physical association; AKT1S1 dna). chromatin immunoprecipitation array, lymphocyte, chronic myeloid leukemia cell line, PMID 18160048
- Phosphorylation of AKT1S1 by AKT1 (phosphorylation reaction; AKT1 as enzyme, AKT1S1 as enzyme target). in-gel kinase assay, PMID 12524439; protein kinase assay, PMID 12524439
- Phosphorylation of AKT1S1 by PIM1 (phosphorylation reaction; PIM1 as enzyme, AKT1S1 as enzyme target). protein kinase assay, PMID 19276681
- Phosphorylation of AKT1S1 by MTOR (phosphorylation reaction; MTOR as enzyme, AKT1S1 as enzyme target). in-gel kinase assay, kidney cell line, PMID 17517883; protein kinase assay, kidney cell line, PMID 17517883; in-gel kinase assay, kidney cell line, PMID 17604271
- YWHAZ physically interacts with AKT1S1 (physical interaction). pull down, PMID 15161933